6 reactions in ModelSEED biochemistry, ordered through shared intermediates.

1. O2 + Arachidonate => H2O + LTA4
  Arachidonate 5-lipoxygenase, rxn12169; EC 1.13.11.34
2. O2 + LTA4 + Donor-H2 <=> LXA4 + Acceptor
  unnamed reaction, rxn44411
3. O2 + Arachidonate + Donor-H2 <=> H2O + 15(S)-HETE + Acceptor
  unnamed reaction, rxn41973
4. O2 + 15(S)-HETE => LXB4
  unnamed reaction, rxn40833
5. O2 + 15(S)-HETE => LXA4
  unnamed reaction, rxn44262
6. O2 + LTA4 + Donor-H2 <=> LXB4 + Acceptor
  unnamed reaction, rxn46686

The MetaCyc pathway above is lipoxin biosynthesis.
Classes: Hormone Biosynthesis